MNXR120719: reaction in the MetaNetX namespace

Reaction: 3 a 2-(long-chain-fatty acyl)-trehalose + a 2-(long-chain fatty acyl)-2',3,4',6-tetramycolipenoyl-trehalose = 4 a 2-(long-chain fatty acyl)-3-mycolipenoyl-trehalose
Not balanced or not checked.
Compounds:
- a 2-(long-chain-fatty acyl)-trehalose (MNXM163656; metacycM:CPD-18702), C27H49O12*, charge 0, SMILES [*]CCCCCCCCCCCCCCC(=O)O[C@H]1[C@@H](O[C@H]2O[C@H](CO)[C@@H](O)[C@H](O)[C@H]2O)O[C@H](CO)[C@@H](O)[C@@H]1O
- a 2-(long-chain fatty acyl)-2',3,4',6-tetramycolipenoyl-trehalose (MNXM166751; metacycM:CPD-18567), C131H237O16*5, charge 0, SMILES [*]CCCCCCCCCCCCCCCCC[C@H](C)C[C@H](C)/C=C(\C)C(=O)OC[C@H]1O[C@H](O[C@H]2O[C@H](CO)[C@@H](OC(=O)/C(C)=C/[C@@H](C)C[C@@H](C)CCCCCCCCCCCCCCCCC[*])[C@H](O)[C@H]2OC(=O)/C(C)=C/[C@@H](C)C[C@@H](C)CCCCCCCCCCCCCCCCC[*])[C@H](OC(=O)CCCCCCCCCCCCCC[*])[C@@H](OC(=O)/C(C)=C/[C@@H](C)C[C@@H](C)CCCCCCCCCCCCCCCCC[*])[C@@H]1O
- a 2-(long-chain fatty acyl)-3-mycolipenoyl-trehalose (MNXM164422; metacycM:CPD-18565), C53H96O13*2, charge 0, SMILES [*]CCCCCCCCCCCCCCCCC[C@H](C)C[C@H](C)/C=C(\C)C(=O)O[C@H]1[C@H](O)[C@@H](CO)O[C@H](O[C@H]2O[C@H](CO)[C@@H](O)[C@H](O)[C@H]2O)[C@@H]1OC(=O)CCCCCCCCCCCCCC[*]
EC numbers: 2.3.1.M11

The same reaction in each source database:
- MetaCyc RXN-17178: 4 a 2-(long-chain fatty acyl)-3-mycolipenoyl-trehalose => a 2-(long-chain fatty acyl)-2',3,4',6-tetramycolipenoyl-trehalose + 3 a 2-(long-chain-fatty acyl)-trehalose
